Amyl Nitrite Drug Metabolism Action Pathway (PW145479)

Organism: Homo sapiens
Category: Drug Action

Compounds and other labels in the diagram:
Amyl Nitrite